Reaction: NAD+ + cis-2,3-Dihydroxy-2,3-dihydro-p-cumate <-> NADH + H+ + 2,3-Dihydroxy-p-cumate (SABIO-RK)